Compound: beta-D-Fructofuranosyl-alpha-D-mannopyranoside 6F-phosphate
KEGG compound C18050
Also called: Mannosylfructose 6-phosphate

## Properties
  Formula: C12H23O14P
  Exact mass: 422.0825
  Mol weight: 422.28

## Reactions
  GDP-mannose + D-Fructose 6-phosphate <=> GDP + beta-D-Fructofuranosyl-alpha-D-mannopyranoside 6F-phosphate (R08947, EC 2.4.1.246)
  beta-D-Fructofuranosyl-alpha-D-mannopyranoside 6F-phosphate + H2O <=> beta-D-Fructofuranosyl-alpha-D-mannopyranoside + Orthophosphate (R08982, EC 3.1.3.79)

## Cross-references
  PubChem: 96024270
  ChEBI: 51834
